Target: MBD1
Organism: Homo sapiens
Identifier: Q9UIS9
Protein name: Methyl-CpG-binding domain protein 1

Regulation collected from pathway and interaction resources:
- HIPK3 (Homeodomain-interacting protein kinase 3) acts on MBD1 [HPRD, PhosphoPoint, SPIKE; PMID 15231748, 16713569]
- ATM (Serine-protein kinase ATM) acts on MBD1 [SPIKE; PMID 17525332]
- MPG (DNA-3-methyladenine glycosylase) activates MBD1 [SPIKE; PMID 17129768]
- DMTF1 (Cyclin-D-binding Myb-like transcription factor 1) induces transcription of MBD1 [SIGNOR; PMID 19816943]
- HDAC3 (Histone deacetylase 3) induces transcription of MBD1 [TRRUST; PMID 16432238]
- MYC (Myc proto-oncogene protein) induces transcription of MBD1 [DoRothEA-A, HTRI, HTRIdb, RegNetwork, TRED, DoRothEA confidence A; PMID 12747840]
- STAT3 (Signal transducer and activator of transcription 3) induces transcription of MBD1 [TFactS; PMID 16293640]
- hsa-miR-195-5p targets the mRNA of MBD1 [miRTarBase; PMID 23349673]
- Binding partners, no direction known: ATF7IP [BioGRID, HINT, HPRD, Lit-BM-17, SPIKE; PMID 16757475, 12665582, 15691849, 16713569]; ATF7IP2 [HPRD, SPIKE; PMID 15691849]; CBX5 [HINT, HPRD, IntAct, SPIKE; PMID 12711603, 19498464, 16713569]; CHAF1A [HINT, HPRD, Lit-BM-17, SPIKE; PMID 12697822, 15327775, 17066076, 16713569]; HDAC3 [HPRD, SPIKE; PMID 16432238, 17145710]; PIAS1 [BioGRID, HPRD, InnateDB, Lit-BM-17, SPIKE; PMID 19074829, 17066076]; PIAS2 [HPRD, Lit-BM-17; PMID 17066076]; PIAS3 [Lit-BM-17, SPIKE; PMID 17066076]; SMAD1 [HPRD, SPIKE; PMID 15231748, 16713569]; SMAD3 [HPRD, SPIKE; PMID 15231748, 16713569]; SMAD5 [HPRD, SPIKE; PMID 15231748, 16713569]; SMAD7 [HPRD, SPIKE; PMID 15231748, 16713569]; SMAD9 [HPRD, SPIKE; PMID 15231748, 16713569]; SUV39H1 [HPRD, SPIKE; PMID 12711603, 16713569]

Intercellular roles and location: intracellular